Organism: Rattus norvegicus
Source: PhosphoSitePlus regulatory sites

Modified sites with a known effect (1):
- S229 phosphorylation: FFDRNRPsFDAILYY | domain BTB_2 | function: intracellular localization | note: Kv1.4  with  wild-type S229 or S229A had significant difference in current density but not in membrane potential or current shape  authors suggest that S229 is important to prevent Kv1.4 from trafficing to the membrane. | PMID 16000151

Protein: Kcna4 (potassium voltage-gated channel subfamily A member 4)
Protein type: Channel, potassium; Membrane protein, integral; Membrane protein, multi-pass
UniProt: P15385
